Candidate Homo sapiens genes, from OCR of the figure and alias matching: LBP, TOLLIP, IRAK4, ECSIT, TRAF6

Caption: Putative signaling pathway of the evolutionarily conserved Toll/NF-κB pathway utilizing the E. scolopes transcripts identified in the present study. Black shading indicates identification of full-length transcripts, and gray shading indicates identification of partial length transcripts (see Tables and ). Dashed lines indicate a pathway in which not all of the signaling intermediates have been found in E. scolopes.
Paper: Identifying Components of the NF-κB Pathway in the Beneficial Euprymna scolopes-Vibrio fischeri Light Organ Symbiosis . Michael S. Goodson, et al. Appl Environ Microbiol. 2005 Nov;71(11):6934-6946. PMC1287678, FIG. 9
Pathway figure: Putative signaling pathway of the evolutionarily conserved Toll/NFKB pathway utilizing the E
